# hsa-miR-671-5p

Organism: Homo sapiens
Source: DIANA-TarBase

Experimentally supported targets (141):
ARV1, TPI1, SZRD1, IL24, SEPTIN2, PPIF, DAZAP1, SYVN1, CDCP1, RAVER1, ANPEP, TOB1, OGA, VMA21, KLHL18, CDH13, EAF1, FMC1-LUC7L2, PTK2B, SKAP2, SERINC3, CDKN2A, USP46, PITHD1, USP37,
RLF, UHMK1, SIAH1, UFC1, CD47, SSBP1, PCNX4, MYH9, ZNF623, PSD4, SMARCC1, DPP9, GPR107, TNRC18, WBP2, ABL2, MS4A1, UBE2D4, RBBP7, IFNGR2, CEP85, CUL3, AHNAK, LGALS3BP, OTUD4,
SNRK, IFITM1, MARS1, NOTCH2, MAP1B, NR4A3, SGK3, CCNI2, PRDM2, AMMECR1L, TBC1D2B, DDX21, NEDD8, TET3, MBOAT7, CYBRD1, ZNF281, C17orf67, ZNF248, FBXL18, PRKAG1, REEP5, H3C2, FBLN1, TMEM109,
BUB3, GIGYF1, GRPR, IKZF2, RAB3B, SLC5A3, DDIT4, LRRC58, ZC3H12C, PLAU, SLC44A2, BMP2K, TAOK1, ENTPD4, ACTL6A, CREBRF, EMP1, DGKH, NID1, TMEM140, BET1, PRKCSH, NDUFA3, LNPEP, FEM1B,
MCL1, LYPLA1, ITGB8, BRMS1L, GRN, CASP4, PRKCE, ILF3, SLC23A2, ATRN, ANKRD17, HNRNPUL1, ZNF709, CDCA7L, PPP1CA, ANXA6, DSG2, TRAM1, ALDH9A1, ZNF217, MAPK6, RGS4, XPO5, OSBP, GOLPH3L,
IFIT1, STARD7, TACC1, CD63, SERTAD2, TMBIM6, ICMT, ZFHX2, RAD23A, FSCN1, GAN, BAG5, HMGA1, CCND1, USP22, FRMD6
